MNXR120306: 1-hydroxy-2-isopentenylcarotenoid 3,4-desaturase

Reaction: dihydroisopentenyldehydrorhodopin + Acceptor = isopentenyldehydrorhodopin + a reduced two electron carrier
Not balanced or not checked.
Compounds:
- dihydroisopentenyldehydrorhodopin (MNXM149031; chebi:87163), C45H66O, charge 0, SMILES CC(C)=CCC/C(C)=C/C=C/C(C)=C/C=C/C(C)=C/C=C/C=C(C)/C=C/C=C(C)/C=C/C=C(\C)CC[C@H](CC=C(C)C)C(C)(C)O
- Acceptor (MNXM8975; keggC:C00028)
- isopentenyldehydrorhodopin (MNXM149087; chebi:87162), C45H64O, charge 0, SMILES CC(C)=CCC/C(C)=C/C=C/C(C)=C/C=C/C(C)=C/C=C/C=C(C)/C=C/C=C(C)/C=C/C=C(C)/C=C/[C@H](CC=C(C)C)C(C)(C)O
- a reduced two electron carrier (MNXM36; metacycM:Donor-H2), H4*, charge 0, SMILES [H][*]([H])([H])[H]
EC numbers: 1.3.99.37 (1-hydroxy-2-isopentenylcarotenoid 3,4-desaturase)

The same reaction in each source database:
- MetaCyc RXN-16703: dihydroisopentenyldehydrorhodopin + an oxidized electron carrier => isopentenyldehydrorhodopin + a reduced two electron carrier
- ModelSEED rxn48162: Acceptor + C.p.482 = Donor-H2 + 2-(3-methylbut-2-enyl)-3,4-didehydro-1,2-dihydro-psi,psi-caroten-1-ol
